# (2E,6E)-farnesyl-diphosphate diphosphate-lyase (8-epi-cedrol-forming)
KEGG reaction R09140

Equation:
trans,trans-Farnesyl diphosphate + H2O <=> 8-epi-Cedrol + Diphosphate

Compounds:
  H2O (C00001, H2O)
  Diphosphate (C00013, H4P2O7)
  trans,trans-Farnesyl diphosphate (C00448, C15H28O7P2)
  8-epi-Cedrol (C18245, C15H26O)

Substrate-product pairs:
  trans,trans-Farnesyl diphosphate / 8-epi-Cedrol (RC02443)

Pathways:
  Sesquiterpenoid and triterpenoid biosynthesis (map00909)
  Biosynthesis of secondary metabolites (map01110)

Enzymes:
  epi-cedrol synthase (EC 4.2.3.39)

Orthologs:
  epi-cedrol synthase (ECS1, K14176)

Cross-references:
  RHEA: 26118
